# LEOPARD Syndrome
Organism: Homo sapiens
Source: DisGeNet, disease

Members (6):
BRAF, EPHA2, MAP2K2, PTEN, PTPN11, RAF1